MNXR186734: reaction in the MetaNetX namespace

Reaction: CO2 (MNXM13) + (E)-7-(methylsulfanyl)heptanal oxime (MNXM3520) + 2 Flavin (MNXM729101) + 3 H2O (WATER) = 2 Reduced flavin (MNXM728242) + L-tetrahomomethionine (MNXM730745) + 2 O2 (MNXM735438)
Not balanced or not checked.

The same reaction in each source database:
- ModelSEED rxn46186: 2 O2 + Tetrahomomethionine + 2 Reduced flavin = 3 H2O + CO2 + 2 H+ + 2 Flavin + 7-Methylthioheptanaldoxime
